MNXR151044: reaction in the MetaNetX namespace

Reaction: (25R)-3-oxocholest-4-en-26-oate (MNXM100988) + 2 an oxidized ferredoxin [iron-sulfur] cluster (MNXM178) + H2O (WATER) = (25R)-3-oxocholest-4-en-26-al (MNXM145953) + 2 a reduced ferredoxin [iron-sulfur] cluster (MNXM169) + H(+) (MNXM1) + O2 (MNXM735438)
Mass and charge balanced.
Compounds:
- (25R)-3-oxocholest-4-en-26-oate (MNXM100988; chebi:71570), C27H41O3, charge -1, SMILES C[C@H](CCC[C@@H](C)[C@H]1CC[C@H]2[C@@H]3CCC4=CC(=O)CC[C@]4(C)[C@H]3CC[C@]12C)C(=O)[O-]
- an oxidized ferredoxin [iron-sulfur] cluster (MNXM178; metacycM:Oxidized-ferredoxins), Fe2S2*8, charge 2, SMILES [*][*][Fe+3]1([*][*])[S-2][Fe+3]([*][*])([*][*])[S-2]1
- H2O (WATER; mnx:WATER), H2O, charge 0, SMILES [H]O[H]
- (25R)-3-oxocholest-4-en-26-al (MNXM145953; chebi:83862), C27H42O2, charge 0, SMILES C[C@H](CCC[C@@H](C)C=O)[C@H]1CC[C@H]2[C@@H]3CCC4=CC(=O)CC[C@]4(C)[C@H]3CC[C@]12C
- a reduced ferredoxin [iron-sulfur] cluster (MNXM169; metacycM:Reduced-ferredoxins), Fe2S2*8, charge 1, SMILES [*][*][Fe+2]1([*][*])[S-2][Fe+3]([*][*])([*][*])[S-2]1
- H(+) (MNXM1; mnx:PROTON), H, charge 1, SMILES [H+]
- O2 (MNXM735438; chebi:15379), O2, charge 0, SMILES O=O

The same reaction in each source database:
- MetaCyc RXN-17648: (25R)-26-oxocholest-4-en-3-one + 2 a reduced ferredoxin [iron-sulfur] cluster + dioxygen + H+ => (25R)-3-oxocholest-4-en-26-oate + 2 an oxidized ferredoxin [iron-sulfur] cluster + H2O
